MNXR182981: ethanol:cytochrome c oxidoreductase

Reaction: ethanol (MNXM1108092) + 2 Cytochrome c3 (MNXM731953) = 2 H(+) (MNXM1) + 2 Cytochrome c2 (MNXM731962) + acetaldehyde (MNXM75)
Mass and charge balanced.
Compounds:
- ethanol (MNXM1108092; chebi:16236), C2H6O, charge 0, SMILES CCO
- Cytochrome c3 (MNXM731953; seedM:cpd00109), C42H42FeN8O8S2*4, charge -1, SMILES [*]NC(=O)[C@H](CSC(C)C1=C(C)C2=N/C1=C\C1=C(C)C(CCC(=O)[O-])=C3/C=C4\N=C(/C=C5/C(C)=C(C(C)SC[C@H](NC([*])=O)C(=O)N[*])/C(=C/2)N5[Fe+]N13)C(C)=C4CCC(=O)[O-])NC([*])=O
- H(+) (MNXM1; mnx:PROTON), H, charge 1, SMILES [H+]
- Cytochrome c2 (MNXM731962; seedM:cpd00110), C42H42FeN8O8S2*4, charge -2, SMILES [*]NC(=O)[C@H](CSC(C)C1=C(C)C2=N/C1=C\C1=C(C)C(CCC(=O)[O-])=C3/C=C4\N=C(/C=C5/C(C)=C(C(C)SC[C@H](NC([*])=O)C(=O)N[*])/C(=C/2)N5[Fe]N13)C(C)=C4CCC(=O)[O-])NC([*])=O
- acetaldehyde (MNXM75; chebi:15343), C2H4O, charge 0, SMILES CC=O

The same reaction in each source database:
- ModelSEED rxn39492 (ethanol:cytochrome c oxidoreductase): 2 Cytochrome c3+ + Ethanol = 2 H+ + Acetaldehyde + 2 Cytochrome c2+
